Illustration of the proposed mechanisms underlying cinobufagin-mediated antinociception through stimulation of spinal microglial IL-10/Beta-endorphin pathway following A7-nicotinic acetylcholine receptor (A7-nAChR) activation
The spinal microglial IL-10/β-endorphin pathway accounts for cinobufagin-induced mechanical antiallodynia in bone cancer pain following activation of α7-nicotinic acetylcholine receptors. Evhy Apryani, et al. J Neuroinflammation. 2020;17:75. PMC7049212, F9

Illustration of the proposed mechanisms underlying cinobufagin-mediated antinociception through stimulation of spinal microglial IL-10/β-endorphin pathway following α7-nicotinic acetylcholine receptor (α7-nAChR) activation. Cinobufagin and PHA-543613 stimulate mitogen-activated protein kinase (MAPK) activation following agonism of the α7-nAChR and excrete IL-10, which subsequently activates the IL-10 receptor and expresses β-endorphin through an autocrine mechanism. The released β-endorphin passes the microglial neuronal synapse and activates μ-opioid receptor (MOR) in neurons to produce antinociception

Automatic matches of the figure's words to Mus musculus gene names (unchecked): Apk, Pomc, Stat3
